BioModels MODEL1806280001: Mitrophanov2016 - Extended Mitrophanov2011 Blood Coagulation Model (additional thrombin reactions)

Organism: Homo sapiens
Publication: PMID 27541717
Annotated as: GO:0007596

Mathematical model of blood coagulation. Extended model of Mitrophanov2011 (which is an extension of Hockin2002). Additional reactions added involving thrombin. Modelling the effects of dilution and addition of recombinant factor VIIa, II, VII, IX, X, AT.
Publication: A Step Toward Balance: Thrombin Generation Improvement via Procoagulant Factor and Antithrombin Supplementation. | Mitrophanov AY, Szlam F, Sniecinski RM, Levy JH, Reifman J | Anesthesia and analgesia , 9/ 2016 , Volume 123 , Issue 3 , pages: 535-546 , PubMed ID: 27541717 | From the *DoD Biotechnology High Performance Computing Software Applications Institute, Telemedicine and Advanced Technology Research Center, US Army Medical Research and Materiel Command, Fort Detrick, Maryland; †Department of Anesthesiology, Emory University School of Medicine, Atlanta, Georgia; and Departments of ‡ Anesthesiology and §Surgery, Duke University School of Medicine, Durham, North Carolina. | The use of prothrombin complex concentrates in trauma- and surgery-induced coagulopathy is complicated by the possibility of thromboembolic events. To explore the effects of these agents on thrombin generation (TG), we investigated combinations of coagulation factors equivalent to 3- and 4-factor prothrombin complex concentrates with and without added antithrombin (AT), as well as recombinant factor VIIa (rFVIIa), in a dilutional model. These data were then used to develop a computational model to test whether such a model could predict the TG profiles of these agents used to treat dilutional coagulopathy.We measured TG in plasma collected from 10 healthy volunteers using Calibrated Automated Thrombogram. TG measurements were performed in undiluted plasma, 3-fold saline-diluted plasma, and diluted plasma supplemented with the following factors: rFVIIa (group rFVIIa); factors (F)II, FIX, FX, and AT (group "combination of coagulation factors" [CCF]-AT); or FII, FVII, FIX, and FX (group CCF-FVII). We extended an existing computational model of TG to include additional reactions that impact the Calibrated Automated Thrombogram readout. We developed and applied a computational strategy to train the model using only a subset of the obtained TG data and used the remaining data for model validation.rFVIIa decreased lag time and the time to thrombin peak generation beyond their predilution levels (P < 0.001) but did not restore normal thrombin peak height (P < 0.001). CCF-FVII supplementation decreased lag time (P = 0.034) and thrombin peak time (P < 0.001) and increased both peak height (P < 0.001) and endogenous thrombin potential (P = 0.055) beyond their predilution levels. CCF-AT supplementation in diluted plasma resulted in an improvement in TG without causing the exaggerated effects of rFVIIa and CCF-FVII supplementation. The differences between the effects of CCF-AT and supplementation with rFVIIa and CCF-FVII were significant for lag time (P < 0.001 and P = 0.005, respectively), time to thrombin peak (P < 0.001 and P = 0.004, respectively), velocity index (P < 0.001 and P = 0.019, respectively), thrombin peak height (P < 0.001 for both comparisons), and endogenous thrombin potential (P = 0.034 and P = 0.019, respectively). The computational model generated subject-specific predictions and identified typical patterns of TG improvement.In this study of the effects of hemodilution, CCF-AT supplementation improved the dilution-impaired plasma TG potential in a more balanced way than either rFVIIa alone or CCF-FVII supplementation. Predictive computational modeling can guide plasma dilution/supplementation experiments.

Compartments: compartment_1 (size 1)

Species
- TF: initial 1.66667e-12; UniProt P13726 F3
- TF_VII: initial 0; UniProt P08709 F7; UniProt P13726 F3
- VII: initial 1.01662e-08; UniProt P08709 F7
- TF_VIIa: initial 0; UniProt P08709 F7; UniProt P13726 F3
- VIIa: initial 3.33333e-11; UniProt P08709 F7
- Xa: initial 0; UniProt P00742 F10
- IIa: initial 0; UniProt P00734 F2
- TF_VIIa_X: initial 0; UniProt P00742 F10; UniProt P13726 F3; UniProt P08709 F7
- X: initial 2.13333e-07; UniProt P00742 F10
- TF_VIIa_Xa: initial 0; UniProt P00742 F10; UniProt P08709 F7; UniProt P13726 F3
- IX: initial 1.10524e-07; UniProt P00740 F9
- TF_VIIa_IX: initial 0; UniProt P00740 F9; UniProt P08709 F7; UniProt P13726 F3
- IXa: initial 0; UniProt P00740 F9
- II: initial 1.67952e-06; UniProt P00734 F2
- VIII: initial 2.33333e-10; UniProt P00451 F8
- VIIIa: initial 0; UniProt P00451 F8
- IXa_VIIIa: initial 0; UniProt P00451 F8; UniProt P00740 F9
- IXa_VIIIa_X: initial 0; UniProt P00451 F8; UniProt P00742 F10; UniProt P00740 F9
- VIIIa1_L: initial 0; UniProt P00451 F8
- VIIIa2: initial 0; UniProt P00451 F8
- V: initial 6.66667e-09; UniProt P12259 F5
- Va: initial 0; UniProt P12259 F5
- Xa_Va: initial 0; UniProt P00742 F10; UniProt P12259 F5
- Xa_Va_II: initial 0; UniProt P12259 F5; UniProt P00742 F10; UniProt P00734 F2
- mIIa: initial 0; UniProt P00734 F2
- TFPI: initial 8.33333e-10; UniProt P10646 TFPI
- Xa_TFPI: initial 0; UniProt P00742 F10; UniProt P10646 TFPI
- TF_VIIa_Xa_TFPI: initial 0; UniProt P13726 F3; UniProt P08709 F7; UniProt P10646 TFPI; UniProt P00742 F10
- ATIII: initial 1.13333e-06; UniProt P01008 SERPINC1
- Xa_ATIII: initial 0; UniProt P01008 SERPINC1; UniProt P00742 F10
- mIIa_ATIII: initial 0; UniProt P00734 F2; UniProt P01008 SERPINC1
- IXa_ATIII: initial 0; UniProt P01008 SERPINC1; UniProt P00740 F9
- IIa_ATIII: initial 0; UniProt P01008 SERPINC1; UniProt P00734 F2
- TF_VIIa_ATIII: initial 0; UniProt P01008 SERPINC1; UniProt P13726 F3; UniProt P08709 F7
- FS: initial 0.000139
- FS_conv: initial 0
- IIa:FS: symbol IIa_FS; initial 0
- IIa:alpha_2_M: symbol IIa_alpha_2_M; initial 0
- alpha_2_M: initial 1.01e-06
- IIa:alpha_2_M:FS: symbol IIa_alpha_2_M_FS; initial 0
- IIa:Serpins: symbol IIa_Serpins; initial 0
- Serpins: initial 3.33333e-06; fixed
- rVIIa: initial 4.615e-08. Clinical dose: 90 ug/kg Plasma volume: 39ml/kg Clinical dose = 90 / 39 = 2.3077ug/ml Molecular weight: 50 kDa. Concentration: 46.15 nM or 4.615e-8 M

Reactions
1. R01: TF + VII <=> TF_VII
   rate = compartment_1 * (k2 * TF * VII - k1 * TF_VII)
2. R02: TF + VIIa <=> TF_VIIa
   rate = compartment_1 * (k4 * TF * VIIa - k3 * TF_VIIa)
3. R03: TF_VIIa + VII => TF_VIIa + VIIa
   rate = compartment_1 * k5 * TF_VIIa * VII
4. R04: Xa + VII => Xa + VIIa
   rate = compartment_1 * k6 * Xa * VII
5. R05: IIa + VII => IIa + VIIa
   rate = compartment_1 * k7 * IIa * VII
6. R06: TF_VIIa + X <=> TF_VIIa_X
   rate = compartment_1 * (k9 * TF_VIIa * X - k8 * TF_VIIa_X)
7. R07: TF_VIIa + Xa <=> TF_VIIa_Xa
   rate = compartment_1 * (k12 * TF_VIIa * Xa - k11 * TF_VIIa_Xa)
8. R08: TF_VIIa + IX <=> TF_VIIa_IX
   rate = compartment_1 * (k14 * TF_VIIa * IX - k13 * TF_VIIa_IX)
9. R09: Xa + II => Xa + IIa
   rate = compartment_1 * k16 * Xa * II
10. R10: IIa + VIII => IIa + VIIIa
   rate = compartment_1 * k17 * IIa * VIII
11. R11: IXa + VIIIa <=> IXa_VIIIa
   rate = compartment_1 * (k19 * IXa * VIIIa - k18 * IXa_VIIIa)
12. R12: IXa_VIIIa + X <=> IXa_VIIIa_X
   rate = compartment_1 * (k21 * IXa_VIIIa * X - k20 * IXa_VIIIa_X)
13. R13: VIIIa <=> VIIIa1_L + VIIIa2
   rate = compartment_1 * (k24 * VIIIa - k23 * VIIIa1_L * VIIIa2)
14. R14: IXa_VIIIa_X => VIIIa1_L + VIIIa2 + X + IXa
   rate = compartment_1 * k25 * IXa_VIIIa_X
15. R15: IXa_VIIIa => VIIIa1_L + VIIIa2 + IXa
   rate = compartment_1 * k25 * IXa_VIIIa
16. R16: IIa + V => IIa + Va
   rate = compartment_1 * k26 * IIa * V
17. R17: Xa + Va <=> Xa_Va
   rate = compartment_1 * (k28 * Xa * Va - k27 * Xa_Va)
18. R18: Xa_Va + II <=> Xa_Va_II
   rate = compartment_1 * (k30 * Xa_Va * II - k29 * Xa_Va_II)
19. R19: mIIa + Xa_Va => IIa + Xa_Va
   rate = compartment_1 * k32 * mIIa * Xa_Va
20. R20: Xa + TFPI <=> Xa_TFPI
   rate = compartment_1 * (k34 * Xa * TFPI - k33 * Xa_TFPI)
21. R21: TF_VIIa_Xa + TFPI <=> TF_VIIa_Xa_TFPI
   rate = compartment_1 * (k36 * TF_VIIa_Xa * TFPI - k35 * TF_VIIa_Xa_TFPI)
22. R22: TF_VIIa + Xa_TFPI => TF_VIIa_Xa_TFPI
   rate = compartment_1 * k37 * TF_VIIa * Xa_TFPI
23. R23: Xa + ATIII => Xa_ATIII
   rate = compartment_1 * k38 * Xa * ATIII
24. R24: mIIa + ATIII => mIIa_ATIII
   rate = compartment_1 * k39 * mIIa * ATIII
25. R25: IXa + ATIII => IXa_ATIII
   rate = compartment_1 * k40 * IXa * ATIII
26. R26: IIa + ATIII => IIa_ATIII
   rate = compartment_1 * k41 * IIa * ATIII
27. R27: TF_VIIa + ATIII => TF_VIIa_ATIII
   rate = compartment_1 * k42 * TF_VIIa * ATIII
28. R06b: TF_VIIa_X => TF_VIIa_Xa
   rate = compartment_1 * k10 * TF_VIIa_X
29. R08b: TF_VIIa_IX => TF_VIIa + IXa
   rate = compartment_1 * k15 * TF_VIIa_IX
30. R12b: IXa_VIIIa_X => IXa_VIIIa + Xa
   rate = compartment_1 * k22 * IXa_VIIIa_X
31. R18b: Xa_Va_II => Xa_Va + mIIa
   rate = compartment_1 * k31 * Xa_Va_II
32. R28: IXa + X => IXa + Xa
   rate = compartment_1 * k43 * IXa * X
33. R29: mIIa + V => mIIa + Va
   rate = compartment_1 * k44 * mIIa * V
34. ER01: IIa + FS => IIa:FS
   rate = compartment_1 * ER01_k * IIa * FS
35. ER02: IIa:FS => IIa + FS
   rate = compartment_1 * ER02_k * IIa_FS
36. ER03: IIa:FS => IIa + FS_conv
   rate = compartment_1 * ER03_k * IIa_FS
37. ER04: IIa + alpha_2_M => IIa:alpha_2_M
   rate = compartment_1 * ER04_k * IIa * alpha_2_M
38. ER05: IIa:alpha_2_M + FS => IIa:alpha_2_M:FS
   rate = compartment_1 * ER05_k * IIa_alpha_2_M * FS
39. ER06: IIa:alpha_2_M:FS => IIa:alpha_2_M + FS
   rate = compartment_1 * ER06_k * IIa_alpha_2_M_FS
40. ER07: IIa:alpha_2_M:FS => IIa:alpha_2_M + FS_conv
   rate = compartment_1 * ER07_k * IIa_alpha_2_M_FS
41. ER08: IIa + Serpins => IIa:Serpins
   rate = compartment_1 * ER08_k * IIa * Serpins

Rules and equations
- IIa_plus_1_2mIIa = IIa + 1.2 * mIIa
- minutes = time / 60
- Serpins = {0 * IC_Serpins_0 if Experiment = 0; otherwise IC_Serpins_0 / Dilution_factor}

Parameters
k1 (k01) = 0.0031; k2 (k02) = 3.2e+06; k3 (k03) = 0.0031; k4 (k04) = 2.3e+07; k5 (k05) = 440000; k6 (k06) = 1.3e+07; k7 (k07) = 23000; k8 (k08) = 1.05; k9 (k09) = 2.5e+07; k10 = 6; k11 = 19; k12 = 2.2e+07
k13 = 2.4; k14 = 1e+07; k15 = 1.8; k16 = 7500; k17 = 2e+07; k18 = 0.005; k19 = 1e+07; k20 = 0.001; k21 = 1e+08; k22 = 8.2; k23 = 22000; k24 = 0.006
k25 = 0.001; k26 = 2e+07; k27 = 0.2; k28 = 4e+08; k29 = 103; k30 = 1e+08; k31 = 63.5; k32 = 2.3e+08; k33 = 0.00036; k34 = 900000; k35 = 0.00011; k36 = 3.2e+08
k37 = 5e+07; k38 = 4200; k39 = 7100; k40 = 490; k41 = 7100; k42 = 230; k43 = 5700; k44 = 3e+06; ER01_k = 1e+08; ER02_k = 35798; ER03_k = 2; ER04_k = 736
ER05_k = 1e+08; ER06_k = 35798; ER07_k = 2; ER08_k = 1000; IC_ATIII_0 = 3.4e-06; IC_II_0 = 1.4e-06; IC_X_0 = 1.6e-07; IC_IX_0 = 9e-08; IC_V_0 = 2e-08; IC_VII_0 = 1e-08; IC_TFPI_0 = 2.5e-09; IC_VIII_0 = 7e-10
IC_VIIa_0 = 1e-10; IC_TF_0 = 5e-12; Dilution_factor = 3; Experiment = 4; Additional_II = 1.21285e-06; Additional_IX = 8.05243e-08; Additional_X = 9.26716e-08; Additional_ATIII = 1.76788e-06; Additional_VII = 6.83287e-09; IC_FS_0 = 0.000417; IC_Serpins_0 = 1e-05; IC_alpha_2_M_0 = 3.03e-06

Initial assignments
- TF = {IC_TF_0 if Experiment = 0; otherwise IC_TF_0 / Dilution_factor}
- VII = {IC_VII_0 if Experiment = 0; otherwise {IC_VII_0 / Dilution_factor if Experiment = 1 or Experiment = 2; otherwise IC_VII_0 / Dilution_factor + Additional_VII}}
- VIIa = {IC_VIIa_0 if Experiment = 0; otherwise {IC_VIIa_0 / Dilution_factor + rVIIa if Experiment = 2; otherwise IC_VIIa_0 / Dilution_factor}}
- X = {IC_X_0 if Experiment = 0; otherwise {IC_X_0 / Dilution_factor if Experiment = 1 or Experiment = 2; otherwise IC_X_0 / Dilution_factor + IC_X_0}}
- IX = {IC_IX_0 if Experiment = 0; otherwise {IC_IX_0 / Dilution_factor if Experiment = 1 or Experiment = 2; otherwise IC_IX_0 / Dilution_factor + Additional_IX}}
- II = {IC_II_0 if Experiment = 0; otherwise {IC_II_0 / Dilution_factor if Experiment = 1 or Experiment = 2; otherwise IC_II_0 / Dilution_factor + Additional_II}}
- VIII = {IC_VIII_0 if Experiment = 0; otherwise IC_VIII_0 / Dilution_factor}
- V = {IC_V_0 if Experiment = 0; otherwise IC_V_0 / Dilution_factor}
- TFPI = {IC_TFPI_0 if Experiment = 0; otherwise IC_TFPI_0 / Dilution_factor}
- ATIII = {IC_ATIII_0 if Experiment = 0; otherwise {IC_ATIII_0 / Dilution_factor + Additional_ATIII if Experiment = 3; otherwise IC_ATIII_0 / Dilution_factor}}
- FS = {0 * IC_FS_0 if Experiment = 0; otherwise IC_FS_0 / Dilution_factor}
- alpha_2_M = {0 * IC_alpha_2_M_0 if Experiment = 0; otherwise IC_alpha_2_M_0 / Dilution_factor}